A biochemical reaction

## Equation
7(1)-Hydroxychlorophyllide a + NAD+ <=> Chlorophyllide b + NADH + H+

## Compounds
NAD+ (C00003, C21H28N7O14P2)
NADH (C00004, C21H29N7O14P2)
H+ (C00080, H)
7(1)-Hydroxychlorophyllide a (C16540, C35H34MgN4O6)
Chlorophyllide b (C16541, C35H32MgN4O6)

## Substrate-product pairs
NAD+ / NADH (RC00001)
7(1)-Hydroxychlorophyllide a / Chlorophyllide b (RC00116)

## Pathways
Porphyrin metabolism (map00860)
Metabolic pathways (map01100)
Biosynthesis of secondary metabolites (map01110)

This reaction is 7(1)-hydroxychlorophyllide-a:NAD+ oxidoreductase.
KEGG reaction R08914

## Enzymes
chlorophyll(ide) b reductase (EC 1.1.1.294)

## Orthologs
chlorophyll(ide) b reductase (NOL, NYC1, K13606): Arabidopsis NYC1, NOL

## Comment
NADP+ (more effective, see R08915)

## Cross-references
RHEA: 24771
